Regulator: Laminin-10
Type: complex
Organism: Homo sapiens
Identifier: SIGNOR-C182
Members: LAMA5, LAMB1, LAMC1

Targets:
Laminin-10 (complex) up-regulates the activity of A6/b1 integrin (complex) by binding. PMID 12123670
Laminin-10 (complex) up-regulates the activity of Laminin-10 (complex) by binding. PMID 18757303